A drug

Properties:
Formula: C12H16N2
Exact mass: 188.1313
Mol weight: 188.2688

Efficacy:
Appetite suppressant

Interactions:
Drug interaction

Class:
Other
DG01706  Antiobesity
DG01705  Anoretic
DG01704  Phenethylamine anorexic

This drug is Fenproporex (INN).
KEGG drug D07947
Also called: Fenorex (TN)

Comment:
Chemical structure group: DG01536

Cross-references:
CAS: 15686-61-0
PubChem: 96024642
ChEMBL: CHEMBL2105566
DrugBank: DB01550
LigandBox: D07947
NIKKAJI: J268.797F
